Candidate Homo sapiens genes, from OCR of the figure and alias matching: PARP14, PARP12, PARP1, PARP10, MAVS, TBK1, RELB
Candidate Mus musculus genes, from OCR of the figure and alias matching: Parp14, Parp12, Parp1, Parp10, Mavs, Tbk1, Relb

Caption: Canonical (left panel) and non-canoncial (right panel) pathway. Positive regulations of NF-κB signaling by ARTD family members are depicted in green, while negative effects of ARTDs on the signaling pathway are shown in red. Solid lines indicate the contribution of ADP-ribosylation to the regulation of NF-κB signaling. In case the contribution of ADP-ribosylation was not described or the protein itself rather than its enzymatic activity is involved in the regulation, the interactions are represented by dashed lines.
Paper: Interplay between ADP-ribosyltransferases and essential cell signaling pathways controls cellular responses. Flurina Boehi, et al. Cell Discov. 2021;7:104. PMC8560908, F1
Pathway figure: The interplay between NFKB signaling and ARTD family members
